KdgR regulon
Bacteroides cellulosilyticus DSM 14838, RegPrecise 3

Biological process: Glucuronate utilization; Galacturonate utilization
Effector: 2-keto-3-deoxygluconate
Regulator family: LacI
Regulator locus tag: BACCELL_04099
Regulog: KdgR - Bacteroidaceae
Regulator type: Transcription factor
Regulation mode: repressor
Size: 5 genes in 3 operons
Method: comparative genomics reconstruction; positions are relative to the first gene's start codon

Regulated operons:
- hexT. Sites: TTCGTGTGCGAGAACGAG at -170 (score 4.6); AGTGTTTTCGTGCACGAT at -154 (score 4.7). Genes: hexT (BACCELL_03118): Hexuronate transporter.
- kdgR-uxaA. Site: ATTGTGTGCGGACACAAC at -154 (score 5.6). Genes: kdgR (BACCELL_04099): Predicted transcriptional regulator for altronate catabolism, LacI family; uxaA (BACCELL_04100): Altronate hydrolase (EC 4.2.1.7).
- kduI1-kduD. Site: ATCGTGTACGTAAACGAA at -64 (score 4.8). Genes: kduI1 (BACCELL_02166): 4-deoxy-L-threo-5-hexosulose-uronate ketol-isomerase (EC 5.3.1.17); kduD (BACCELL_02167): 2-deoxy-D-gluconate 3-dehydrogenase (EC 1.1.1.125).
